SFXN2: innate immunity interactions
Curated in InnateDB. Organism: Homo sapiens.

- RNF2 interacts with SFXN2 (physical association). coimmunoprecipitation, epithelial cell, prostate gland, PMID 24457600; affinity chromatography technology, PMID 24457600